Pathway figure: Proposed model for the signaling pathway by which leptin stimulates fatty acid oxidation and PPARA gene expression in C2C12 cells
Paper: Leptin Stimulates Fatty Acid Oxidation and Peroxisome Proliferator-Activated Receptor α Gene Expression in Mouse C2C12 Myoblasts by Changing the Subcellular Localization of the α2 Form of AMP-Activated Protein Kinase . Atsushi Suzuki, et al. Mol Cell Biol. 2007 Jun;27(12):4317-4327. PMC1900064, F7
Automatic matches of the figure's words to Mus musculus gene names (unchecked): Acc, Ppara, fa

Caption: Proposed model for the signaling pathway by which leptin stimulates fatty acid oxidation and PPARα gene expression in C2C12 cells. Long-term stimulation with leptin induces a biphasic activation of α2AMPK. Leptin first activates α2AMPK containing β2 and γ1 subunits, resulting in the stimulation of fatty acid (FA) oxidation through the phosphorylation of ACC and depletion of malonyl-CoA. However, this promotion of fatty acid oxidation is transient because α2AMPK containing β2 and γ1 rapidly undergoes translocation to the nucleus (within 1 h) as a result of an NLS in the α2 subunit. The active α2AMPK in the nucleus then induces the transcription of the PPARα gene. Stimulation with leptin for at least 6 h triggers a second wave of α2AMPK activation, in part attributable to the induction of transcription of the gene for the β1 subunit. Active α2AMPK containing β1 and γ1 is retained in the cytoplasm as a result of myristoylation of β1; it phosphorylates ACC, thereby stimulating fatty acid oxidation in mitochondria. Active α2AMPK containing β2 and γ1 again translocates to the nucleus and increases PPARα gene expression.
